HBS1 (SGD:S000001792)
GO-CAM causal activity model. Organism: Saccharomyces cerevisiae S288C.

Annotated activities:
- HBS1 has GTPase activity [direct assay: PMID 20947765]
- HBS1 acts in ribosome disassembly [direct assay: PMID 20947765]
- HBS1 acts in positive regulation of translation [mutant phenotype: PMID 24424461]
- HBS1 acts in nuclear-transcribed mRNA catabolic process, no-go decay [genetic interaction: PMID 16554824]
- HBS1 acts in nonfunctional rRNA decay [mutant phenotype: PMID 19481524]
Other statements:
- HBS1 (contributes to ribosome binding) [direct assay: PMID 21623367]
- HBS1 (located in cytoplasm) [high throughput direct assay: PMID 14562095]
- HBS1 (located in cytosol) [high throughput direct assay: PMID 26928762]
- HBS1 (part of Dom34-Hbs1 complex) [direct assay: PMID 21623367]